Pathway: L-kynurenine degradation
Organism: Xanthomonas campestris pv. campestris (strain 8004)

Class: Amino-acid degradation

Sub-pathway: L-alanine and anthranilate from L-kynurenine
Step 1 of 1: Kynureninase, gene kynU (XC_2681), UniProt Q4UT93, EC 3.7.1.3
  L-kynurenine + H2O = anthranilate + L-alanine + H(+) [RHEA:16813]
  3-hydroxy-L-kynurenine + H2O = 3-hydroxyanthranilate + L-alanine + H(+) [RHEA:25143]
  Cofactors: pyridoxal 5'-phosphate
  Function: Catalyzes the cleavage of L-kynurenine (L-Kyn) and L-3-hydroxykynurenine (L-3OHKyn) into anthranilic acid (AA) and 3-hydroxyanthranilic acid (3-OHAA), respectively.
  Evidence for the pathway: by sequence model
